Organism: Homo sapiens
Source: TRRUST v2
Content: regulatory links found by sentence-based text mining and checked by hand

Activated targets (1):
- NTF3 (neurotrophin 3): PMID 19247725

Transcription factor: ZNF175 (zinc finger protein 175)
